# Obatoclax
Type: chemical
Organism: Homo sapiens
Identifier: CID:16681698

Targets:
Obatoclax (chemical) down-regulates BCL2 by chemical inhibition. PMID 23336025